Extracellular matrix
Organism: Homo sapiens
Source: UniProt location, location

Members (264):
- ACAN, ADAMTS1, ADAMTS10, ADAMTS12, ADAMTS14, ADAMTS15, ADAMTS16, ADAMTS17, ADAMTS18, ADAMTS19, ADAMTS2, ADAMTS20, ADAMTS3, ADAMTS4, ADAMTS5, ADAMTS6, ADAMTS7, ADAMTS8, ADAMTS9, ADAMTSL1, ADAMTSL3, ADAMTSL4, ADAMTSL5, AGRN, AMBN, AMBP, AMELX, AMELY, ANGPTL4, ANXA2, ANXA2P2, APOE, ASPN, BCAN, BGN, BMP1, BMP4, C6orf15, CALR, CCDC80, CCN2, CHAD, CHADL, CILP, CILP2, CLIC3, CNMD, COCH, COL10A1, COL11A1
- COL11A2, COL12A1, COL14A1, COL15A1, COL16A1, COL18A1, COL19A1, COL1A1, COL1A2, COL21A1, COL22A1, COL24A1, COL26A1, COL27A1, COL28A1, COL2A1, COL3A1, COL4A1, COL4A2, COL4A3, COL4A4, COL4A5, COL4A6, COL5A1, COL5A2, COL5A3, COL6A1, COL6A2, COL6A3, COL6A5, COL6A6, COL7A1, COL8A1, COL8A2, COL9A1, COL9A2, COL9A3, COMP, CPA6, CPZ, CRTAC1, CRTAP, CTHRC1, DCN, DMP1, DPT, DSPP, ECM1, ECM2, EFEMP1
- EFEMP2, EGFL6, EGFLAM, ELN, EMID1, EMILIN1, EMILIN2, EMILIN3, ENAM, EPYC, EYS, FBLN1, FBLN2, FBLN5, FBLN7, FBN3, FLRT2, FMOD, FN1, FREM1, FREM3, GFOD2, HAPLN1, HAPLN2, HAPLN3, HAPLN4, HMCN1, HMCN2, HPSE2, HSPG2, IMPG1, IMPG2, KAZALD1, KERA, LAD1, LAMA1, LAMA2, LAMA3, LAMA4, LAMA5, LAMB1, LAMB2, LAMB3, LAMB4, LAMC1, LAMC2, LAMC3, LGALS1, LGALS3BP, LOXL1
- LOXL2, LPL, LTBP1, LTBP2, LTBP3, LTBP4, LUM, MAMDC2, MATN1, MEPE, MFAP2, MFAP4, MFAP5, MMP1, MMP10, MMP11, MMP12, MMP13, MMP17, MMP19, MMP2, MMP20, MMP25, MMP26, MMP28, MMP3, MMP7, MMP8, MMP9, MMRN2, MYOC, NID1, NID2, NPNT, NTN3, NTN4, NYX, OGN, OMD, OPTC, OTOA, OTOL1, P3H1, PODN, PODNL1, POSTN, PRELP, PRSS36, PXDN, RBP3
- RELN, RPTN, RTBDN, SBSPON, SFTPA1, SFTPA2, SFTPD, SMOC1, SMOC2, SNED1, SNORC, SOST, SPARC, SPARCL1, SPOCK1, SPOCK2, SPOCK3, SPON1, SPON2, TECTA, TECTB, TFF3, TGFB1, TGFB2, TGFB3, TGFBI, TGFBR3, TGM2, THBS1, THBS4, THSD4, TIMP3, TINAG, TNC, TNN, TNR, TNXB, UCMA, VCAN, VIT, VWA1, VWC2, VWF, WNT1, WNT10A, WNT10B, WNT11, WNT16, WNT2, WNT2B
- WNT3, WNT3A, WNT4, WNT5A, WNT5B, WNT6, WNT7A, WNT7B, WNT8A, WNT8B, WNT9A, WNT9B, ZG16, ZPLD1